Organism: Mus musculus

Receptors in cell-cell communication lists:
[this ligand]: listed by CellChatDB v2, ConnectomeDB2025; PCDH signalling; cell-cell contact; PMID 35253643, 32694982, 25171406

Ligand: Pcdhgb5